Overview of ceramide metabolism
Endothelial Cell Death in Emphysema: More Sugarcoating Needed?. Joselyn Rojas-Quintero, et al. Am J Respir Crit Care Med. 2019 Nov 1;200(9):1078-1080. PMC6888664, F1

(A) Overview of ceramide metabolism. Ceramide is an intracellular hub that controls cell death and survival in endothelial cells. Ceramide accumulation in the cell leads to ceramide-induced cell death. Ceramide is enzymatically synthesized de novo from serine and palmitoyl-CoA (coenzyme A) via the actions of SPT (serine palmitoyl-CoA transferase) and CerS (ceramide synthase) (the de novo synthesis pathway [blue panel]). Ceramide is also generated by other metabolic pathways, including from 1) sphingomyelin by SMS (sphingomyelinases; the sphingomyelin pathway [green panel]); 2) glucosylceramide (GlcCer) via the actions of GCase (β-glucosidase; the salvage pathway [orange panel]); 3) ceramide-1-phosphate phosphatase via the actions of C1PPase (ceramide-1-phosphate phosphatase; alternate pathway [gray panel]); and 4) sphingosine via the actions of CerS (the catabolic pathway [yellow panel]). However, ceramide is enzymatically converted to metabolites that promote cell survival, including 1) GlcCer, which is synthesized by GCS (glucosylceramide synthase); 2) sphingosine-1-phosphate, which is synthesized by SK (sphingosine kinase); and 3) ceramide-1-phosphate, which is synthesized by CK (ceramide kinase). In their study, Koike and colleagues explored the hydrolytic pathway, in which proapoptotic ceramide is converted to GlcCer (which is a glycosylated prosurvival signaling molecule) by the enzyme GCS. (B) Mechanism by which cigarette smoke (CS) induces pulmonary endothelial cell death by reducing the conversion of ceramide to GlcCer (glycosylceramide) to induce autophagic cell death. CS reduces the levels and/or activity of GCS in pulmonary endothelial cells, which leads to 1) increased intracellular levels of proapoptotic ceramide, and 2) reduced generation of GlcCer (a prosurvival mediator) in pulmonary endothelial cells. Reduced intracellular GlcCer levels lead to decreased activation of the mTOR pathway, which causes lysosomal membrane dysfunction (possibly via impaired fusion of lysosomes with autophagosomes) and failure to adequately acidify autolysosomes, which impairs autophagic flux and induces autophagic cell death. Accumulation of ceramide in the endoplasmic reticulum (ER) leads to ER stress, resulting in apoptosis. Thus, CS-induced reductions in intracellular GlcCer levels reduce cell survival by impairing autophagic flux to trigger autophagic cell death and promoting apoptosis via ceramide-induced ER stress. CDase = ceramidase; S1PP = sphingosine-1-phosphate phosphatase.
